Selenocysteinyl-tRNA(Sec) biosynthesis in Marinomonas sp. (strain MWYL1)

Class: Aminoacyl-tRNA biosynthesis

Sub-pathway: L-seryl-tRNA(Sec) from L-serine and tRNA(Sec)
Step 1 of 1: Serine--tRNA ligase, gene serS (Mmwyl1_3252), UniProt A6W0C9, EC 6.1.1.11
  tRNA(Ser) + L-serine + ATP = L-seryl-tRNA(Ser) + AMP + diphosphate + H(+) [RHEA:12292]
  tRNA(Sec) + L-serine + ATP = L-seryl-tRNA(Sec) + AMP + diphosphate + H(+) [RHEA:42580]
  Location: Cytoplasm
  Evidence for the pathway: by sequence model
